Ketorolac Action Pathway
Source: PathBank, through Pathway Commons. Organism: Homo sapiens.
The pairs below are inferred automatically from reactions and complexes. Any citations are for those, not for the pair itself.

Network:
- ALOX15 catalyses a step that precedes the step catalysed by GPX1 [PMID 1662607, 2217179, 2318885, 2377602, 2501828, 6816802 and 6 more].
- ALOX5 catalyses a step that precedes the step catalysed by GPX1 [PMID 3006030, 3118366, 3164719, 6816802, 8428933, 10549853 and 3 more]; LTA4H [PMID 1897988, 2995393, 3006030, 3118366, 3164719, 6322165 and 13 more].
- PLA2G4B catalyses a step that precedes the step catalysed by ALOX12, ALOX15, ALOX15B, ALOX5.
- PTGDS catalyses a step that precedes the step catalysed by AKR1C3 [PMID 8093029].
- PTGS1 catalyses a step that precedes the step catalysed by PTGES [PMID 1907252, 10922363, 11847219, 14511332]; PTGIS [PMID 1380156, 1907252, 2120373, 2491846, 4514999, 7947975 and 4 more]; PTGS2 [PMID 1380156, 4514999, 4521806, 4776443, 7947975, 9139685 and 9 more]; TBXAS1 [PMID 945611, 1380156, 1907252, 4514999, 7925341, 7947975 and 4 more].
- PTGS2 catalyses a step that precedes the step catalysed by PTGES [PMID 1907252, 10922363, 11847219, 14511332, 16373578]; PTGIS [PMID 1380156, 1907252, 2120373, 2491846, 4514999, 7947975 and 5 more]; PTGS1 [PMID 1380156, 4514999, 4521806, 4776443, 7947975, 9139685]; TBXAS1 [PMID 945611, 1380156, 4514999, 7925341, 7947975, 9139685 and 4 more].
- 5-HPETE is consumed under control of ALOX5, GPX1.
- Each of Lecithin, PC(14:0/20:4(5Z,8Z,11Z,14Z)), 1-myristoyl-sn-glycero-3-phosphocholine is consumed under control of PLA2G4B.
- 11,12-EET is consumed under control of EPHX2.
- dioxygen is consumed under control of CYP2U1, CYP4A11, CYP4F8.
- prostaglandin E2 is consumed under control of CBR1 [PMID 7005231, 18493841].
- prostaglandin H2 is consumed under control of PRXL2B [PMID 18006499, 20950588]; PTGDS [PMID 20667974]; PTGES [PMID 10922363, 12835322, 18682561]; PTGIS [PMID 15115769, 17641676]; TBXAS1 [PMID 7925341, 11297515, 11465543, 18264100].
- prostaglandin D2 is consumed under control of AKR1C3 [PMID 3862115, 15047184, 19010312, 19997560, 20036328].
- 15(S)-HPETE is consumed under control of CYP2C8; GPX1 [PMID 2501828].
- leukotriene B4 is consumed under control of CYP4F2 [PMID 9539102, 9799565].
- leukotriene A4 is consumed under control of LTA4H [PMID 2995393, 6490615]; LTC4S [PMID 7937884, 8052639].
- arachidonic acid is consumed under control of ALOX12B [PMID 30258081]; ALOX12 [PMID 17027136]; ALOX15B, CYP2E1, CYP2J2, CYP2U1, CYP4F8, PLA2G4B; ALOX15 [PMID 8305483, 23872364]; ALOX5 [PMID 18295198, 18951527, 30258081]; CYP2B6, CYP2C8 [PMID 12675279]; CYP4A11, CYP4F3 [PMID 30259074]; PTGS1 [PMID 9266823, 10718109, 12538810, 12545150, 16141368, 20933508]; PTGS2 [PMID 8621535, 9266823, 10718109, 12538810, 18297109, 21857970 and 1 more].
- glutathione is consumed under control of GPX1 [PMID 10833429, 10919671, 12398934, 12829378, 23152058, 25047527]; LTC4S.
- leukotriene C4 is consumed under control of GGT1 [PMID 6122208, 21447318].
- prostaglandin G2 is consumed under control of PTGS1, PTGS2 [PMID 1380156, 4514999, 7947975, 9139685].
- Each of 11H-14,15-EETA, 15H-11,12-EETA is consumed under control of CYP2C8.
- Each of 14,15-EET, 5,6-EET, 8,9-EET is consumed under control of EPHX2 [PMID 12468260, 15096040].
- 5-HPETE is used to produce 5(S)-HETE, glutathione disulfide, leukotriene A4.
- Each of Lecithin, PC(14:0/20:4(5Z,8Z,11Z,14Z)) is used to produce 1-myristoyl-sn-glycero-3-phosphocholine, arachidonic acid.
- 11,12-EET is used to produce (5Z,8Z,14Z)-11,12-dihydroxyicosatrienoic acid.
- dioxygen is used to produce 20-HETE, water.
- prostaglandin E2 is used to produce prostaglandin F2alpha [PMID 7005231, 18493841]; prostaglandin A2 [PMID 2717650, 5903721].
- prostaglandin I2 is used to produce 6-oxoprostaglandin F1alpha [PMID 15115769].
- prostaglandin H2 is used to produce prostaglandin E2 [PMID 10922363, 12835322, 18682561]; prostaglandin I2 [PMID 15115769, 17641676]; prostaglandin F2alpha [PMID 10622721, 14979715, 16475787, 18006499, 20950588]; prostaglandin D2 [PMID 11672424, 12627223, 20667974]; thromboxane A2 [PMID 7925341, 11465543].
- prostaglandin D2 is used to produce prostaglandin J2 [PMID 11907120]; 11-epi-prostaglandin F2alpha [PMID 3862115, 15047184].
- 12(S)-HPETE is used to produce 12(S)-HETE [PMID 6816802, 8428933, 11115402]; 12-oxo-ETE.
- thromboxane A2 is used to produce thromboxane B2 [PMID 1059088, 11297515].
- 15(S)-HPETE is used to produce 15(S)-HETE [PMID 2501828]; 11H-14,15-EETA, 15H-11,12-EETA, 5,6-Ep-15S-HETE, glutathione disulfide.
- 20-hydroxy-leukotriene B4 is used to produce 20-hydroxy-20-oxoleukotriene B4.
- leukotriene B4 is used to produce 20-hydroxy-leukotriene B4 [PMID 9539102, 9799565]; 12-dehydro-leukotriene B4 [PMID 8394361, 8576264, 9461497].
- leukotriene A4 is used to produce leukotriene B4 [PMID 2995393, 6490615]; leukotriene C4 [PMID 7937884, 8052639].
- arachidonic acid is used to produce 11,12-EET, 12(R)-HPETE, 12(S)-HPETE, 14,15-EET, 15(S)-HPETE, 16(R)-HETE, 19(S)-HETE, 20-HETE, 5,6-EET, 5-HPETE, 8(S)-HPETE, 8,9-EET, 8beta-prostane, Lecithin, PC(14:0/20:4(5Z,8Z,11Z,14Z)), prostaglandin G2, water.
- glutathione is used to produce 15(S)-HETE, 5(S)-HETE, glutathione disulfide, leukotriene C4.
- leukotriene C4 is used to produce L-glutamic acid; leukotriene D4 [PMID 6122208, 21447318].
- prostaglandin J2 is used to produce 13,14-dihydro-Delta(12)-prostaglandin J2 [PMID 11907120].
- prostaglandin C2 is used to produce prostaglandin B2 [PMID 234423, 11301410].
- prostaglandin G2 is used to produce prostaglandin H2 [PMID 1380156, 4514999, 7947975, 9139685].
- prostaglandin A2 is used to produce prostaglandin C2 [PMID 234423, 11301410].
- 13,14-dihydro-Delta(12)-prostaglandin J2 is used to produce 15-deoxy-Delta(12,14)-prostaglandin J2 [PMID 11907120].
- 6-oxoprostaglandin F1alpha is used to produce 6-oxoprostaglandin E1.
- 5(S)-HETE is used to produce 5-oxo-ETE [PMID 1326548].
- thromboxane B2 is used to produce 11-dehydro-thromboxane B2 [PMID 3461463, 3823488, 8200461].
- 8beta-prostane is used to produce 2,3-dinor-8-epi-prostaglandin F1alpha, 2,3-dinor-8-epi-prostaglandin F2alpha.
- 11H-14,15-EETA is used to produce 11,14,15-trihydroxy-(5Z,8Z,12E)-icosatrienoic acid.
- 12(R)-HPETE is used to produce 12(R)-HETE [PMID 6816802, 8428933, 11115402].
- 14,15-EET is used to produce (5Z,8Z,11Z)-14,15-dihydroxyicosatrienoic acid [PMID 12468260, 15096040].
- 15H-11,12-EETA is used to produce 11,12,15-THETA.
- 5,6-EET is used to produce 5,6-DHET [PMID 12468260, 15096040].
- 8(S)-HPETE is used to produce 8(S)-HETE.
- 8,9-EET is used to produce (5Z,11Z,14Z)-8,9-dihydroxyicosatrienoic acid [PMID 12468260, 15096040].
- 5,6-Ep-15S-HETE is used to produce leukotriene A4.
- 1-myristoyl-sn-glycero-3-phosphocholine is used to produce Lecithin, PC(14:0/20:4(5Z,8Z,11Z,14Z)).
- AKR1C3 controls production of 11-epi-prostaglandin F2alpha [PMID 3862115, 15047184].
- ALOX12 controls production of 12(S)-HPETE [PMID 2217179, 2318885, 2377602, 8334154].
- ALOX12B controls production of 12(R)-HPETE [PMID 9618483].
- ALOX15 controls production of 15(S)-HPETE [PMID 1662607, 8334154, 11839751, 17662651, 18570379].
- ALOX15B controls production of 8(S)-HPETE.
- ALOX5 controls production of 5-HPETE; leukotriene A4 [PMID 3006030, 3118366, 3164719].
- CBR1 controls production of prostaglandin F2alpha [PMID 7005231, 18493841].
- CYP2B6 controls production of 11,12-EET [PMID 8651708]; 14,15-EET, 5,6-EET, 8,9-EET [PMID 8631948, 8651708, 8913342, 11451964].
- CYP2C8 controls production of 11,12,15-THETA, 11,14,15-trihydroxy-(5Z,8Z,12E)-icosatrienoic acid, 11H-14,15-EETA, 15H-11,12-EETA, 16(R)-HETE.
- Each of CYP2E1, CYP2J2 controls production of 19(S)-HETE.
- CYP2U1 controls production of 19(S)-HETE, water; 20-HETE [PMID 9618440, 12432928, 14660610, 15258110, 15611369].
- CYP4A11 controls production of water; 20-HETE [PMID 9618440, 12432928, 14660610, 15258110, 15611369, 30259074].
- CYP4F2 controls production of 20-hydroxy-leukotriene B4 [PMID 9539102, 9799565].
- CYP4F3 controls production of 20-HETE [PMID 30259074].
- CYP4F8 controls production of 20-HETE, water.
- EPHX2 controls production of (5Z,11Z,14Z)-8,9-dihydroxyicosatrienoic acid, (5Z,8Z,11Z)-14,15-dihydroxyicosatrienoic acid, (5Z,8Z,14Z)-11,12-dihydroxyicosatrienoic acid, 5,6-DHET [PMID 12468260, 15096040].
- GGT1 controls production of L-glutamic acid; leukotriene D4 [PMID 6122208, 21447318].
- GPX1 controls production of 15(S)-HETE [PMID 2501828]; glutathione disulfide; 5(S)-HETE [PMID 6816802, 8428933, 10549853, 11115402].
- LTA4H controls production of leukotriene B4 [PMID 2827578, 2995393, 6490615, 17371808, 20840853].
- LTC4S controls production of leukotriene C4 [PMID 7937884, 8052639, 10666225].
- PLA2G4B controls production of 1-myristoyl-sn-glycero-3-phosphocholine, Lecithin, PC(14:0/20:4(5Z,8Z,11Z,14Z)), arachidonic acid.
- PRXL2B controls production of prostaglandin F2alpha [PMID 18006499, 20950588].
- PTGDS controls production of prostaglandin D2 [PMID 20667974].
- PTGES controls production of prostaglandin E2 [PMID 10922363, 12835322, 17369862, 18682561, 19428335, 20042640].
- PTGIS controls production of prostaglandin I2 [PMID 15115769, 17641676].
- Each of PTGS1, PTGS2 controls production of prostaglandin H2 [PMID 1380156, 4514999, 7947975, 9139685]; prostaglandin G2 [PMID 4521806, 4776443].
- TBXAS1 controls production of thromboxane A2 [PMID 7925341, 11465543].
- Each of 5-HPETE, 15(S)-HPETE, leukotriene A4 reacts with glutathione.
- dioxygen reacts with arachidonic acid.
- arachidonic acid reacts with 1-myristoyl-sn-glycero-3-phosphocholine.

Genes (29): AKR1C3, ALOX12, ALOX12B, ALOX15, ALOX15B, ALOX5, CBR1, CYP2B6, CYP2C8, CYP2E1, CYP2J2, CYP2U1, CYP4A11, CYP4F2, CYP4F3, CYP4F8, EPHX2, GGT1, GPX1, LTA4H, LTC4S, PLA2G4B, PRXL2B, PTGDS, PTGES, PTGIS, PTGS1, PTGS2, TBXAS1
Small molecules (65): (5Z,11Z,14Z)-8,9-dihydroxyicosatrienoic acid; (5Z,8Z,11Z)-14,15-dihydroxyicosatrienoic acid; (5Z,8Z,14Z)-11,12-dihydroxyicosatrienoic acid; 1-myristoyl-sn-glycero-3-phosphocholine; 11,12,15-THETA; 11,12-EET; 11,14,15-trihydroxy-(5Z,8Z,12E)-icosatrienoic acid; 11-dehydro-thromboxane B2; 11-epi-prostaglandin F2alpha; 11H-14,15-EETA; 12(R)-HETE; 12(R)-HPETE; 12(S)-HETE; 12(S)-HPETE; 12-dehydro-leukotriene B4; 12-oxo-ETE; 13,14-dihydro-Delta(12)-prostaglandin J2; 14,15-EET; 15(S)-HETE; 15(S)-HPETE; 15-deoxy-Delta(12,14)-prostaglandin J2; 15H-11,12-EETA; 16(R)-HETE; 19(S)-HETE; 2,3-dinor-8-epi-prostaglandin F1alpha; 2,3-dinor-8-epi-prostaglandin F2alpha; 20-HETE; 20-hydroxy-20-oxoleukotriene B4; 20-hydroxy-leukotriene B4; 5(S)-HETE; 5,6-DHET; 5,6-EET; 5,6-Ep-15S-HETE; 5-HPETE; 5-oxo-ETE; 6-oxoprostaglandin E1; 6-oxoprostaglandin F1alpha; 8(S)-HETE; 8(S)-HPETE; 8,9-EET; 8beta-prostane; L-glutamic acid; Lecithin; PC(14:0/20:4(5Z,8Z,11Z,14Z)); arachidonic acid; dioxygen; glutathione; glutathione disulfide; leukotriene A4; leukotriene B4; leukotriene C4; leukotriene D4; prostaglandin A2; prostaglandin B2; prostaglandin C2; prostaglandin D2; prostaglandin E2; prostaglandin F2alpha; prostaglandin G2; prostaglandin H2; prostaglandin I2; prostaglandin J2; thromboxane A2; thromboxane B2; water